Allocholate (cpd17836) in ModelSEED biochemistry

formula C24H39O5, charge -1; SMILES C[C@H](CCC(=O)[O-])[C@H]1CC[C@H]2[C@@H]3[C@H](O)C[C@H]4C[C@H](O)CC[C@]4(C)[C@H]3C[C@H](O)[C@]12C; InChIKey BHQCQFFYRZLCQQ-PGHAKIONSA-M

Synonyms: (3alpha,5alpha,7alpha,12alpha)-3,7,12-trihydroxycholan-24-oate; 3alpha,7alpha,12alpha-Trihydroxy-5alpha-cholanoic acid; 3alpha,7alpha,12alpha-trihydroxy-5alpha-cholan-24-oate; 3alpha,7alpha,12alpha-trihydroxy-5alpha-cholan-24-oic acid; 5alpha-cholate; 5alpha-cholic acid; Allocholic acid; allocholic acid

KEGG C17737; MetaCyc CPD-16581; ChEBI 137661

Consumed in:
- Deoxycholoyl-CoA + Allocholate <=> Deoxycholate + allocholoyl-CoA (rxn53561)
- Allocholate + lithocholoyl-CoA <=> Lithocholate + allocholoyl-CoA (rxn53562)
- Allocholate + allodeoxycholoyl-CoA <=> Allodeoxycholate + allocholoyl-CoA (rxn53563)